Relations of Homo sapiens BARX2 in Comparative Toxicogenomics Database, through Pathway Commons
Pathway Commons computed the links between genes from records about chemicals. Many just mean that two genes share a chemical or a treatment in the cited papers.

BARX2 has its expression controlled by TGFB1 [PMID 30165855].
BARX2 is affected by 17beta-estradiol [PMID 30165855]; 2,3,7,8-tetrachlorodibenzodioxine [PMID 21296121, 21998131]; 5-fluorouracil [PMID 15585135, 16803524]; BKM120 [PMID 36139627]; N(alpha)-methyl-L-tryptophan [PMID 31054353]; Resveratrol [PMID 23557933]; S-(1,2-dichlorovinyl)-L-cysteine [PMID 35811015]; aflatoxin B1 [PMID 30157460]; antimonite [PMID 32076005]; arsenite(3-) [PMID 32076005]; atrazine [PMID 22378314]; benzo[a]pyrene [PMID 27901495]; bisphenol A [PMID 31601247]; fulvestrant [PMID 31601247]; lipopolysaccharide [PMID 35811015]; sodium arsenite [PMID 34032870]; sotorasib [PMID 36139627]; trametinib [PMID 36139627].